Inflammatory bowel disease, immunodeficiency, and encephalopathy
KEGG disease H02669
Category: Immune system disease

Inflammatory bowel disease, immunodeficiency, and encephalopathy (IBDIMDE) is a severe infantile inflammatory bowel disease and central nervous system disease associated with epilepsy, brain atrophy and posterior leukoencephalopathy. It has been reported that loss-of-function mutations in the TGFB1 cause this disease.

[Genes]
  TGFB1 (transforming growth factor beta 1)

[Pathways]
  Integrin signaling (hsa04518)

[Networks]
  Efferocytosis (nt06535)
  Integrin signaling (nt06548)

[Classification]
  Human diseases in ICD-11 classification > 04 Diseases of the immune system > Certain disorders involving the immune system > 4B2Y  Other specified disorders involving the immune system
  Pathway-based classification of diseases > Cellular processes > nt06548  Integrin signaling
  Pathway-based classification of diseases > Cellular processes > nt06535  Efferocytosis

[Cross-references]
  ICD-11: 4B2Y
  OMIM: 618213

[References]
  Kotlarz D et al. Human TGF-beta1 deficiency causes severe inflammatory bowel disease and encephalopathy. Nat Genet 50:344-348 (2018) doi:10.1038/s41588-018-0063-6
